Ralaniten acetate (USAN)
KEGG drug D11185

Properties:
- Formula: C27H33ClO8
- Exact mass: 520.1864
- Mol weight: 521.00

Efficacy:
- Antineoplastic, Antiandrogen

Targets:
- NR3C4 (AR)

Pathways of the targets:
- Pathways in cancer (hsa05200)

Classification:
- Target-based classification of drugs > Nuclear receptors > Estrogen like receptors > 3-Ketosteroid receptor > NR3C4 (AR)

Comment:
- Prostate cancer therapeutic
- Chemical structure group: DG02945

Cross-references:
- CAS: 1637573-04-6
- PubChem: 384585165
